# Infectious pancreatic necrosis birnavirus Vp4 peptidase
KEGG ortholog K26800
Symbol: VP4
EC: 3.4.21.115

Functional classification:
KEGG Orthology (KO) > Brite Hierarchies > Protein families: metabolism > Peptidases and inhibitors
KEGG Orthology (KO) > Brite Hierarchies > Viral protein families > Viral proteins
Enzymes > 3. Hydrolases > 3.4  Acting on peptide bonds (peptidases) > 3.4.21  Serine endopeptidases > 3.4.21.115  infectious pancreatic necrosis birnavirus Vp4 peptidase
Peptidases and inhibitors > Serine peptidases > Family S50
Viral proteins > dsRNA viruses > Birnaviridae

References:
Duncan R et al. Synthesis of the infectious pancreatic necrosis virus polyprotein, detection of a virus-encoded protease, and fine structure mapping of genome segment A coding  regions. J Virol 61:3655-64 (1987) PMID:3316706
Petit S et al. Active residues and viral substrate cleavage sites of the protease of the birnavirus infectious pancreatic necrosis virus. J Virol 74:2057-66 (2000) doi:10.1128/JVI.74.5.2057-2066.2000
